A compound

Reactions:
* ATP + L-Tyrosine + this compound <=> AMP + Diphosphate + L-Tyrosyl-tRNA(Tyr) (R02918, EC 6.1.1.1)
* 2 L-Tyrosyl-tRNA(Tyr) <=> 2 this compound + Cyclo(L-tyrosyl-L-tyrosyl) (R10335, EC 2.3.2.21)

The compound described above: tRNA(Tyr)
KEGG compound C00787

Comment:
* Generic compound in reaction hierarchy

Cross-references:
* PubChem: 4045
* ChEBI: 29182
